Pathway figure: Circular RNAs regulate cancer-related signaling pathways and serve as potential diagnostic biomarkers for human cancers
Paper: Circular RNAs regulate cancer-related signaling pathways and serve as potential diagnostic biomarkers for human cancers. Pranavi Garlapati, et al. Cancer Cell Int. 2021;21:317. PMC8220689, F1

Caption: CircRNAs in MAPK pathway. MAPK Pathway plays an important role in tumorigenesis. There are 7 circRNAs (hsa_circ_0003204, circ-MAPK4/miR-125a-3p, hsa_circ_0002124, circ_LRIG3/miR-223-3p, circRNA CCDC66, ciRS-7/miR-7, circCEP12/miR‐145‐5p) that are significantly upregulated. 6 circRNAs regulate this pathway through miRNA sponging
